Curated chemical-gene interactions, Comparative Toxicogenomics Database (part 3 of 4)
Organism: Mus musculus

- the compound affects exploration behavior (PMID 32773031)
- [the compound co-treated with SCH 442416] results in decreased exploration behavior (PMID 30610611)
- the compound deficiency results in increased exploration behavior (PMID 27126842)
- the compound results in decreased exploration behavior (PMID 30610611)
- the compound results in decreased exploration behavior, in Body Regions (PMID 27449567)
- the compound results in decreased eye blink reflex, in Cornea (PMID 27527584)
- the compound affects eye development, in Fetus, Eye (PMID 31690747)
- Ethanol promotes the reaction [the compound affects eye development], in Fetus, Eye (PMID 31690747)
- the compound promotes the reaction [4-iodo-2,5-dimethoxyphenylisopropylamine results in increased Gi/o-coupled serotonin receptor activity], in Cerebral Cortex (PMID 29748632)
- Sirolimus inhibits the reaction [the compound promotes the reaction [4-iodo-2,5-dimethoxyphenylisopropylamine results in increased Gi/o-coupled serotonin receptor activity]], in Cerebral Cortex (PMID 29748632)
- the compound results in increased glial cell differentiation, in Neural Stem Cells, Cells, Cultured (PMID 36529297)
- [DISC1 protein affects the susceptibility to the compound] which affects glutamate metabolic process, in Hippocampus (PMID 30219209)
- [DISC1 protein affects the susceptibility to the compound] which affects glutamate metabolic process, in Astrocytes, Cells, Cultured (PMID 30219209)
- [[DISC1 protein affects the susceptibility to the compound] which affects glutamate metabolic process] which affects the abundance of Glutamic Acid, in Hippocampus (PMID 30219209)
- [[DISC1 protein affects the susceptibility to the compound] which affects glutamate metabolic process] which affects the secretion of Glutamic Acid, in Astrocytes, Cells, Cultured (PMID 30219209)
- N-(2-cyclohexyloxy-4-nitrophenyl)methanesulfonamide inhibits the reaction [[[DISC1 protein affects the susceptibility to the compound] which affects glutamate metabolic process] which affects the secretion of Glutamic Acid], in Astrocytes, Cells, Cultured (PMID 30219209)
- the compound affects glutathione metabolic process, in Retina (PMID 31680560)
- [the compound affects glutathione metabolic process] which results in decreased abundance of Glutathione, in Retina (PMID 31680560)
- [the compound co-treated with Rimonabant] results in decreased grooming behavior (PMID 30071445)
- the compound deficiency results in increased grooming behavior (PMID 27126842)
- 4-(4-(3-hydroxyphenyl)-3-(4-methylphenyl)-6-oxo-1H,4H,5H,6H-pyrrolo(3,4-c)pyrazol-5-yl)benzoic acid promotes the reaction [the compound results in increased heat dissipation], in Body Regions (PMID 31877572)
- AM 251 inhibits the reaction [the compound results in increased heat dissipation], in Body Regions (PMID 31877572)
- CNR1 protein affects the reaction [the compound results in increased heat dissipation], in Body Regions (PMID 31877572, 32860777)
- the compound results in increased heat dissipation, in Body Regions (PMID 27527584, 28442584, 31524960)
- the compound results in increased heat dissipation (PMID 28597570)
- GPR55 protein affects the reaction [the compound results in increased heat dissipation], in Body Regions (PMID 31877572)
- Rimonabant inhibits the reaction [the compound results in increased heat dissipation], in Body Regions (PMID 28442584)
- the compound results in decreased heme oxygenase (decyclizing) activity, in Embryo, Mammalian, Mesencephalon, Cells, Cultured (PMID 32033040)
- the compound results in decreased heme oxygenase (decyclizing) activity, in Neurons, Cell Line, Tumor (PMID 32033040)
- the compound results in decreased heme oxygenase (decyclizing) activity, in Macrophages, Cell Line, Tumor (PMID 32033040)
- the compound results in decreased heme oxygenase (decyclizing) activity, in Liver (PMID 32033040)
- the compound results in decreased hippocampal interneuron differentiation, in Hippocampus, Interneurons (PMID 26976041)
- [the compound results in decreased hippocampal interneuron differentiation] which results in decreased expression of CCK protein, in Hippocampus (PMID 26976041)
- the compound affects histone H2A-K5 acetylation, in Hippocampus (PMID 28481360)
- anacardic acid affects the reaction [the compound affects histone H3-K9 acetylation], in Hippocampus (PMID 28481360)
- CNR1 protein affects the reaction [the compound affects histone H3-K9 acetylation], in Hippocampus (PMID 28481360)
- the compound affects histone H3-K9 acetylation, in Hippocampus (PMID 28481360)
- the compound results in increased histone H3-K9 trimethylation, in Hippocampus (PMID 28481360)
- the compound affects histone H4-K12 acetylation, in Hippocampus (PMID 28481360)
- the compound inhibits the reaction [Dietary Fats results in increased host-mediated regulation of intestinal microbiota composition], in Gastrointestinal Tract (PMID 26633823)
- the compound inhibits the reaction [[Azoxymethane co-treated with Dextran Sulfate] results in increased inflammatory response], in Colon (PMID 32942172)
- the compound inhibits the reaction [lipopolysaccharide, Escherichia coli O111 B4 results in increased inflammatory response] (PMID 32385136)
- the compound results in increased initiation of primordial ovarian follicle growth, in Ovarian Follicle (PMID 36912754)
- the compound affects intracellular cAMP-activated cation channel activity, in Prefrontal Cortex, Pyramidal Cells, Neurons (PMID 32329240)
- SB 258585 inhibits the reaction [the compound affects intracellular cAMP-activated cation channel activity], in Prefrontal Cortex, Pyramidal Cells, Neurons (PMID 32329240)
- Sirolimus inhibits the reaction [the compound affects intracellular cAMP-activated cation channel activity], in Prefrontal Cortex, Pyramidal Cells, Neurons (PMID 32329240)
- the compound inhibits the reaction [enterotoxin B, staphylococcal results in increased leukocyte migration involved in inflammatory response], in Lung (PMID 32612530, 32872332)
- the compound affects lipid catabolic process, in Retina (PMID 31680560)
- [the compound affects lipid catabolic process] which results in increased abundance of Malondialdehyde, in Retina (PMID 31680560)
- the compound affects lipid metabolic process, in Corpus Striatum (PMID 29408467)
- the compound affects lipid metabolic process, in Hippocampus (PMID 29408467)
- the compound affects lipid metabolic process, in Mesencephalon (PMID 29408467)
- the compound affects lipid metabolic process, in Cerebral Cortex (PMID 29408467)
- the compound affects lipid metabolic process, in Brain Stem (PMID 29408467)
- the compound affects lipid metabolic process, in Thalamus (PMID 29408467)
- [the compound affects lipid metabolic process] which affects the abundance of 6-Ketoprostaglandin F1 alpha, in Hippocampus (PMID 29408467)
- [the compound affects lipid metabolic process] which affects the abundance of Dinoprost, in Hippocampus (PMID 29408467)
- [the compound affects lipid metabolic process] which affects the abundance of Dinoprostone, in Hippocampus (PMID 29408467)
- [the compound affects lipid metabolic process] which affects the abundance of N-oleoylethanolamine, in Brain Stem (PMID 29408467)
- [the compound affects lipid metabolic process] which results in decreased abundance of 2-linoleoylglycerol, in Cerebellum (PMID 29408467)
- [the compound affects lipid metabolic process] which results in decreased abundance of 2-linoleoylglycerol, in Thalamus (PMID 29408467)
- [the compound affects lipid metabolic process] which results in decreased abundance of 2-linoleoylglycerol, in Hypothalamus (PMID 29408467)
- [the compound affects lipid metabolic process] which results in decreased abundance of 2-linoleoylglycerol, in Mesencephalon (PMID 29408467)
- [the compound affects lipid metabolic process] which results in decreased abundance of 2-linoleoylglycerol, in Brain Stem (PMID 29408467)
- [the compound affects lipid metabolic process] which results in decreased abundance of 2-oleoylglycerol, in Cerebellum (PMID 29408467)
- [the compound affects lipid metabolic process] which results in decreased abundance of 2-oleoylglycerol, in Thalamus (PMID 29408467)
- [the compound affects lipid metabolic process] which results in decreased abundance of 2-oleoylglycerol, in Hypothalamus (PMID 29408467)
- [the compound affects lipid metabolic process] which results in decreased abundance of 2-oleoylglycerol, in Mesencephalon (PMID 29408467)
- [the compound affects lipid metabolic process] which results in decreased abundance of 2-oleoylglycerol, in Brain Stem (PMID 29408467)
- [the compound affects lipid metabolic process] which results in decreased abundance of 2-palmitoylglycerol, in Cerebellum (PMID 29408467)
- [the compound affects lipid metabolic process] which results in decreased abundance of 2-palmitoylglycerol, in Thalamus (PMID 29408467)
- [the compound affects lipid metabolic process] which results in decreased abundance of 2-palmitoylglycerol, in Hypothalamus (PMID 29408467)
- [the compound affects lipid metabolic process] which results in decreased abundance of 2-palmitoylglycerol, in Mesencephalon (PMID 29408467)
- [the compound affects lipid metabolic process] which results in decreased abundance of 2-palmitoylglycerol, in Brain Stem (PMID 29408467)
- [the compound affects lipid metabolic process] which results in decreased abundance of 6-Ketoprostaglandin F1 alpha, in Cerebral Cortex (PMID 29408467)
- [the compound affects lipid metabolic process] which results in decreased abundance of anandamide, in Brain Stem (PMID 29408467)
- [the compound affects lipid metabolic process] which results in decreased abundance of anandamide, in Hippocampus (PMID 29408467)
- [the compound affects lipid metabolic process] which results in decreased abundance of anandamide, in Cerebellum (PMID 29408467)
- [the compound affects lipid metabolic process] which results in decreased abundance of anandamide, in Thalamus (PMID 29408467)
- [the compound affects lipid metabolic process] which results in decreased abundance of anandamide, in Hypothalamus (PMID 29408467)
- [the compound affects lipid metabolic process] which results in decreased abundance of anandamide, in Mesencephalon (PMID 29408467)
- [the compound affects lipid metabolic process] which results in decreased abundance of Arachidonic Acid, in Cerebellum (PMID 29408467)
- [the compound affects lipid metabolic process] which results in decreased abundance of Arachidonic Acid, in Thalamus (PMID 29408467)
- [the compound affects lipid metabolic process] which results in decreased abundance of Arachidonic Acid, in Cerebral Cortex (PMID 29408467)
- [the compound affects lipid metabolic process] which results in decreased abundance of Arachidonic Acid, in Brain Stem (PMID 29408467)
- [the compound affects lipid metabolic process] which results in decreased abundance of arachidonoyltaurine, in Hippocampus (PMID 29408467)
- [the compound affects lipid metabolic process] which results in decreased abundance of gabalid, in Brain Stem (PMID 29408467)
- [the compound affects lipid metabolic process] which results in decreased abundance of GABA-stearamide, in Brain Stem (PMID 29408467)
- [the compound affects lipid metabolic process] which results in decreased abundance of glyceryl 2-arachidonate, in Cerebral Cortex (PMID 29408467)
- [the compound affects lipid metabolic process] which results in decreased abundance of glyceryl 2-arachidonate, in Cerebellum (PMID 29408467)
- [the compound affects lipid metabolic process] which results in decreased abundance of glyceryl 2-arachidonate, in Thalamus (PMID 29408467)
- [the compound affects lipid metabolic process] which results in decreased abundance of glyceryl 2-arachidonate, in Mesencephalon (PMID 29408467)
- [the compound affects lipid metabolic process] which results in decreased abundance of glyceryl 2-arachidonate, in Brain Stem (PMID 29408467)
- [the compound affects lipid metabolic process] which results in decreased abundance of Linoleic Acid, in Corpus Striatum (PMID 29408467)
- [the compound affects lipid metabolic process] which results in decreased abundance of Linoleic Acid, in Cerebellum (PMID 29408467)
- [the compound affects lipid metabolic process] which results in decreased abundance of Linoleic Acid, in Thalamus (PMID 29408467)
- [the compound affects lipid metabolic process] which results in decreased abundance of Linoleic Acid, in Cerebral Cortex (PMID 29408467)
- [the compound affects lipid metabolic process] which results in decreased abundance of Linoleic Acid, in Mesencephalon (PMID 29408467)
- [the compound affects lipid metabolic process] which results in decreased abundance of Linoleic Acid, in Brain Stem (PMID 29408467)
- [the compound affects lipid metabolic process] which results in decreased abundance of N-arachidonoylalanine, in Cerebellum (PMID 29408467)
- [the compound affects lipid metabolic process] which results in decreased abundance of N-arachidonoylalanine, in Thalamus (PMID 29408467)
- [the compound affects lipid metabolic process] which results in decreased abundance of N-arachidonoyl-gamma-amino-butyric acid, in Cerebral Cortex (PMID 29408467)
- [the compound affects lipid metabolic process] which results in decreased abundance of N-oleoylethanolamine, in Cerebellum (PMID 29408467)
- [the compound affects lipid metabolic process] which results in decreased abundance of N-oleoylethanolamine, in Thalamus (PMID 29408467)
- [the compound affects lipid metabolic process] which results in decreased abundance of N-oleoylethanolamine, in Hypothalamus (PMID 29408467)
- [the compound affects lipid metabolic process] which results in decreased abundance of N-oleoylethanolamine, in Mesencephalon (PMID 29408467)
- [the compound affects lipid metabolic process] which results in decreased abundance of N-palmitoylglycine, in Hippocampus (PMID 29408467)
- [the compound affects lipid metabolic process] which results in decreased abundance of N-stearoyl-DL-methionine, in Hippocampus (PMID 29408467)
- [the compound affects lipid metabolic process] which results in decreased abundance of N-stearoyl-DL-methionine, in Brain Stem (PMID 29408467)
- [the compound affects lipid metabolic process] which results in decreased abundance of N-stearoylethanolamine, in Cerebellum (PMID 29408467)
- [the compound affects lipid metabolic process] which results in decreased abundance of N-stearoylethanolamine, in Thalamus (PMID 29408467)
- [the compound affects lipid metabolic process] which results in decreased abundance of N-stearoylethanolamine, in Cerebral Cortex (PMID 29408467)
- [the compound affects lipid metabolic process] which results in decreased abundance of N-stearoylethanolamine, in Hypothalamus (PMID 29408467)
- [the compound affects lipid metabolic process] which results in decreased abundance of N-stearoylethanolamine, in Mesencephalon (PMID 29408467)
- [the compound affects lipid metabolic process] which results in decreased abundance of N-stearoylethanolamine, in Brain Stem (PMID 29408467)
- [the compound affects lipid metabolic process] which results in decreased abundance of N-stearoylglycine, in Mesencephalon (PMID 29408467)
- [the compound affects lipid metabolic process] which results in decreased abundance of N-stearoyl-L-serine, in Hippocampus (PMID 29408467)
- [the compound affects lipid metabolic process] which results in decreased abundance of N-stearoyltyrosine, in Cerebral Cortex (PMID 29408467)
- [the compound affects lipid metabolic process] which results in decreased abundance of N-stearoyltyrosine, in Mesencephalon (PMID 29408467)
- [the compound affects lipid metabolic process] which results in decreased abundance of N-stearoyltyrosine, in Cerebellum (PMID 29408467)
- [the compound affects lipid metabolic process] which results in decreased abundance of Oleic Acid, in Cerebellum (PMID 29408467)
- [the compound affects lipid metabolic process] which results in decreased abundance of palmidrol, in Cerebellum (PMID 29408467)
- [the compound affects lipid metabolic process] which results in decreased abundance of palmidrol, in Thalamus (PMID 29408467)
- [the compound affects lipid metabolic process] which results in decreased abundance of palmidrol, in Hypothalamus (PMID 29408467)
- [the compound affects lipid metabolic process] which results in decreased abundance of palmidrol, in Mesencephalon (PMID 29408467)
- [the compound affects lipid metabolic process] which results in decreased abundance of palmidrol, in Brain Stem (PMID 29408467)
- [the compound affects lipid metabolic process] which results in decreased abundance of synaptamide, in Hippocampus (PMID 29408467)
- [the compound affects lipid metabolic process] which results in decreased abundance of synaptamide, in Cerebellum (PMID 29408467)
- [the compound affects lipid metabolic process] which results in decreased abundance of synaptamide, in Thalamus (PMID 29408467)
- [the compound affects lipid metabolic process] which results in decreased abundance of synaptamide, in Hypothalamus (PMID 29408467)
- [the compound affects lipid metabolic process] which results in decreased abundance of synaptamide, in Mesencephalon (PMID 29408467)
- [the compound affects lipid metabolic process] which results in decreased abundance of synaptamide, in Brain Stem (PMID 29408467)
- [the compound affects lipid metabolic process] which results in increased abundance of 11-hydroxy-delta(9)-tetrahydrocannabinol, in Hippocampus (PMID 29408467)
- [the compound affects lipid metabolic process] which results in increased abundance of 11-hydroxy-delta(9)-tetrahydrocannabinol, in Corpus Striatum (PMID 29408467)
- [the compound affects lipid metabolic process] which results in increased abundance of 11-hydroxy-delta(9)-tetrahydrocannabinol, in Cerebellum (PMID 29408467)
- [the compound affects lipid metabolic process] which results in increased abundance of 11-hydroxy-delta(9)-tetrahydrocannabinol, in Thalamus (PMID 29408467)
- [the compound affects lipid metabolic process] which results in increased abundance of 11-hydroxy-delta(9)-tetrahydrocannabinol, in Cerebral Cortex (PMID 29408467)
- [the compound affects lipid metabolic process] which results in increased abundance of 11-hydroxy-delta(9)-tetrahydrocannabinol, in Hypothalamus (PMID 29408467)
- [the compound affects lipid metabolic process] which results in increased abundance of 11-hydroxy-delta(9)-tetrahydrocannabinol, in Mesencephalon (PMID 29408467)
- [the compound affects lipid metabolic process] which results in increased abundance of 11-hydroxy-delta(9)-tetrahydrocannabinol, in Brain Stem (PMID 29408467)
- [the compound affects lipid metabolic process] which results in increased abundance of 11-nor-delta(9)-tetrahydrocannabinol-9-carboxylic acid, in Corpus Striatum (PMID 29408467)
- [the compound affects lipid metabolic process] which results in increased abundance of 11-nor-delta(9)-tetrahydrocannabinol-9-carboxylic acid, in Hippocampus (PMID 29408467)
- [the compound affects lipid metabolic process] which results in increased abundance of 11-nor-delta(9)-tetrahydrocannabinol-9-carboxylic acid, in Cerebellum (PMID 29408467)
- [the compound affects lipid metabolic process] which results in increased abundance of 11-nor-delta(9)-tetrahydrocannabinol-9-carboxylic acid, in Thalamus (PMID 29408467)
- [the compound affects lipid metabolic process] which results in increased abundance of 11-nor-delta(9)-tetrahydrocannabinol-9-carboxylic acid, in Cerebral Cortex (PMID 29408467)
- [the compound affects lipid metabolic process] which results in increased abundance of 11-nor-delta(9)-tetrahydrocannabinol-9-carboxylic acid, in Mesencephalon (PMID 29408467)
- [the compound affects lipid metabolic process] which results in increased abundance of 11-nor-delta(9)-tetrahydrocannabinol-9-carboxylic acid, in Brain Stem (PMID 29408467)
- [the compound affects lipid metabolic process] which results in increased abundance of 6-Ketoprostaglandin F1 alpha, in Corpus Striatum (PMID 29408467)
- [the compound affects lipid metabolic process] which results in increased abundance of 6-Ketoprostaglandin F1 alpha, in Cerebellum (PMID 29408467)
- [the compound affects lipid metabolic process] which results in increased abundance of anandamide, in Corpus Striatum (PMID 29408467)
- [the compound affects lipid metabolic process] which results in increased abundance of arachidonoyltaurine, in Cerebral Cortex (PMID 29408467)
- [the compound affects lipid metabolic process] which results in increased abundance of arachidonoyltaurine, in Brain Stem (PMID 29408467)
- [the compound affects lipid metabolic process] which results in increased abundance of arachidonoyltaurine, in Mesencephalon (PMID 29408467)
- [the compound affects lipid metabolic process] which results in increased abundance of arachidonoyltaurine, in Thalamus (PMID 29408467)
- [the compound affects lipid metabolic process] which results in increased abundance of Dinoprost, in Corpus Striatum (PMID 29408467)
- [the compound affects lipid metabolic process] which results in increased abundance of Dinoprost, in Hypothalamus (PMID 29408467)
- [the compound affects lipid metabolic process] which results in increased abundance of Dinoprost, in Brain Stem (PMID 29408467)
- [the compound affects lipid metabolic process] which results in increased abundance of Dinoprostone, in Brain Stem (PMID 29408467)
- [the compound affects lipid metabolic process] which results in increased abundance of the compound, in Corpus Striatum (PMID 29408467)
- [the compound affects lipid metabolic process] which results in increased abundance of the compound, in Hippocampus (PMID 29408467)
- [the compound affects lipid metabolic process] which results in increased abundance of the compound, in Cerebellum (PMID 29408467)
- [the compound affects lipid metabolic process] which results in increased abundance of the compound, in Thalamus (PMID 29408467)
- [the compound affects lipid metabolic process] which results in increased abundance of the compound, in Cerebral Cortex (PMID 29408467)
- [the compound affects lipid metabolic process] which results in increased abundance of the compound, in Hypothalamus (PMID 29408467)
- [the compound affects lipid metabolic process] which results in increased abundance of the compound, in Mesencephalon (PMID 29408467)
- [the compound affects lipid metabolic process] which results in increased abundance of the compound, in Brain Stem (PMID 29408467)
- [the compound affects lipid metabolic process] which results in increased abundance of glycine linoleamide, in Cerebral Cortex (PMID 29408467)
- [the compound affects lipid metabolic process] which results in increased abundance of N-arachidonoyl-gamma-amino-butyric acid, in Cerebellum (PMID 29408467)
- [the compound affects lipid metabolic process] which results in increased abundance of N-arachidonoyl-gamma-amino-butyric acid, in Thalamus (PMID 29408467)
- [the compound affects lipid metabolic process] which results in increased abundance of N-oleoylethanolamine, in Corpus Striatum (PMID 29408467)
- [the compound affects lipid metabolic process] which results in increased abundance of N-oleoylglycine, in Hypothalamus (PMID 29408467)
- [the compound affects lipid metabolic process] which results in increased abundance of N-oleoylmethionine, in Mesencephalon (PMID 29408467)
- [the compound affects lipid metabolic process] which results in increased abundance of N-oleoylmethionine, in Brain Stem (PMID 29408467)
- [the compound affects lipid metabolic process] which results in increased abundance of N-palmitoylleucine, in Thalamus (PMID 29408467)
- [the compound affects lipid metabolic process] which results in increased abundance of N-palmitoylleucine, in Brain Stem (PMID 29408467)
- [the compound affects lipid metabolic process] which results in increased abundance of N-palmitoylmethionine, in Mesencephalon (PMID 29408467)
- [the compound affects lipid metabolic process] which results in increased abundance of N-palmitoylmethionine, in Cerebral Cortex (PMID 29408467)
- [the compound affects lipid metabolic process] which results in increased abundance of N-stearoyl-DL-methionine, in Corpus Striatum (PMID 29408467)
- [the compound affects lipid metabolic process] which results in increased abundance of N-stearoylethanolamine, in Corpus Striatum (PMID 29408467)
- [the compound affects lipid metabolic process] which results in increased abundance of N-stearoylglycine, in Corpus Striatum (PMID 29408467)
- [the compound affects lipid metabolic process] which results in increased abundance of N-stearoyl-L-serine, in Mesencephalon (PMID 29408467)
- [the compound affects lipid metabolic process] which results in increased abundance of palmidrol, in Corpus Striatum (PMID 29408467)
- [the compound co-treated with enterotoxin B, staphylococcal] affects lipopolysaccharide metabolic process, in Lung (PMID 32754917)
- [the compound co-treated with enterotoxin B, staphylococcal] affects lipopolysaccharide metabolic process, in Serum (PMID 32754917)
- AVPR1A protein affects the reaction [the compound results in decreased locomotion] (PMID 28905207)
- the compound results in decreased locomotion (PMID 28905207)
- N-(2-(4-(2-methoxyphenyl)-1-piperazinyl)ethyl)-N-(2-pyridinyl)cyclohexanecarboxamide affects the reaction [AVPR1A protein affects the reaction [the compound results in decreased locomotion]] (PMID 28905207)
- AM 251 inhibits the reaction [the compound affects locomotion involved in locomotory behavior] (PMID 32209479)
- [Cannabidiol co-treated with the compound] results in decreased locomotion involved in locomotory behavior (PMID 30610611)
- Cannabidiol promotes the reaction [the compound inhibits the reaction [istradefylline results in increased locomotion involved in locomotory behavior]] (PMID 30610611)
- CNR1 protein affects the reaction [the compound affects locomotion involved in locomotory behavior] (PMID 32860777)
- the compound affects locomotion involved in locomotory behavior (PMID 31524960, 32209479, 32345621)
- the compound inhibits the reaction [istradefylline results in increased locomotion involved in locomotory behavior] (PMID 30610611)
- the compound inhibits the reaction [Risperidone results in decreased locomotion involved in locomotory behavior] (PMID 28272498)
- the compound results in decreased locomotion involved in locomotory behavior (PMID 26984820, 29750976, 30610611)
- [Ethanol co-treated with the compound] affects locomotion involved in locomotory behavior (PMID 31524960)
- FAAH protein polymorphism inhibits the reaction [the compound results in decreased locomotion involved in locomotory behavior] (PMID 32095523)
- [iodopravadoline co-treated with AM 251] inhibits the reaction [the compound affects locomotion involved in locomotory behavior] (PMID 32209479)
- [Phencyclidine co-treated with the compound] results in increased locomotion involved in locomotory behavior (PMID 28648819)
- Rimonabant inhibits the reaction [the compound results in decreased locomotion involved in locomotory behavior] (PMID 31029878)
- AM 251 inhibits the reaction [the compound results in decreased locomotory behavior] (PMID 31877572)
- CNR1 protein affects the reaction [the compound results in decreased locomotory behavior] (PMID 31877572)
- the compound affects locomotory behavior (PMID 27058925, 32385136)
- the compound results in decreased locomotory behavior (PMID 27149200, 28087785, 31877572)
- GPR55 protein affects the reaction [the compound results in decreased locomotory behavior] (PMID 31877572)
- Rimonabant inhibits the reaction [the compound results in decreased locomotory behavior] (PMID 27149200)
- the compound results in increased long-term memory (PMID 28481360)
- AM 251 inhibits the reaction [the compound results in increased long-term synaptic depression], in Ventral Tegmental Area, GABAergic Neurons (PMID 29038246)
- CNR1 protein affects the reaction [the compound results in increased long-term synaptic depression], in Ventral Tegmental Area, GABAergic Neurons (PMID 29038246)
- the compound results in increased long-term synaptic depression, in Ventral Tegmental Area, GABAergic Neurons (PMID 29038246)
- the compound results in increased MAP kinase activity, in Macrophages, Cell Line (PMID 24184660)
- SR 144528 inhibits the reaction [the compound results in increased MAP kinase activity], in Macrophages, Cell Line (PMID 24184660)
- Cannabidiol inhibits the reaction [the compound results in decreased memory] (PMID 30610611)
- [DISC1 protein affects the susceptibility to the compound] which affects memory, in Hippocampus, Astrocytes (PMID 30219209)
- the compound affects memory, in Embryo, Mammalian (PMID 31982904)
- [the compound co-treated with Phencyclidine] results in decreased memory (PMID 28648819)
- [the compound co-treated with SCH 442416] results in decreased memory (PMID 30610611)
- the compound results in decreased memory (PMID 28648819, 30610611)
- N-(2-cyclohexyloxy-4-nitrophenyl)methanesulfonamide inhibits the reaction [[DISC1 protein affects the susceptibility to the compound] which affects memory], in Hippocampus, Astrocytes (PMID 30219209)

Compound: Dronabinol (MeSH D013759)
